# NXT1
Organism: Homo sapiens

Complexes listed under this subunit:
1. NXF5-NXT1 mRNA nuclear export factor complex: NXF5 x2, NXT1 x2 [ComplexPortal; PMID 14755292]
2. NXF3-NXT1 mRNA nuclear export factor complex: NXF3 x2, NXT1 x2 [ComplexPortal, hu.MAP3; PMID 14755292, 25628361]
3. NXF2-NXT1 mRNA nuclear export factor complex: NXF2 x2, NXT1 x2 [ComplexPortal; PMID 11583626, 14755292, 25628361]